mulberrofuran C
Homo sapiens, Comparative Toxicogenomics Database, MeSH C550212

Mulberrofuran C results in decreased activity of protein:
- PTPN1 (PMID 16356713)
